Possible Homo sapiens genes, matched automatically to the figure's text: AKT1, PIK3CB, PIK3R4, AKT3, PIK3CG, AKT2, PIK3CA, IGF1, PIK3CD, PIK3R5, KDR, PIK3R6, PIK3R3

Caption: A schematic diagram for microglia‐derived basigin induction and its effect on angiogenesis. The up‐regulated basigin in microglia in response to hypoxia enhances angiogenic capacity of endothelial cells by elevating IGF‐1 via PI3K/AKT signaling pathway. BSG‐2, basigin‐2; PI3K, phosphatidylinositol 3‐kinase; AKT, also known as protein kinase B (PKB); IGF‐1, insulin‐like growth factor‐1; VEGFR2, vascular endothelial growth factor receptor 2.
Paper: Up‐regulated basigin‐2 in microglia induced by hypoxia promotes retinal angiogenesis. Jie Yin, et al. J Cell Mol Med. 2017 Dec;21(12):3467-3480. PMC5706566, Figure 7
Pathway figure: Schematic diagram for microglia‐derived basigin induction and its effect on angiogenesis
